Pyrene (cpd10034) in ModelSEED biochemistry

formula C16H10, charge 0, mass 202.0; SMILES c1cc2ccc3cccc4ccc(c1)c2c34; InChIKey BBEAQIROQSPTKN-UHFFFAOYSA-N

KEGG C14335

Consumed in:
- O2 + 2 H+ + Pyrene => cis-4,5-Dihydroxy-4,5-dihydropyrene (rxn16023, EC 1.14.-.-)
- O2 + 2 H+ + Pyrene => H2O + Pyrene-4,5-oxide (rxn16029, EC 1.14.-.-)
- O2 + 2 H+ + Pyrene => H2O + Pyrene-1,2-oxide (rxn16031, EC 1.14.-.-)